steroid 22S-hydroxylase
Rhea reaction RHEA:70059

Enzyme classification: EC 1.14.14.178, steroid 22S-hydroxylase
Equation: a C27-steroid + reduced [NADPH--hemoprotein reductase] + O2 = a (22S)-22-hydroxy C27-steroid + oxidized [NADPH--hemoprotein reductase] + H2O + H(+)
Left side:
- a C27-steroid: CHEBI:188919; formula C27H48, charge 0; SMILES CC(C)CCCC(C)C1CCC2C3CCC4CCCCC4(C)C3CCC12C
- reduced [NADPH--hemoprotein reductase]: GENERIC:11964; reactive part FMNH2 (CHEBI:57618)
- O2 [dioxygen]: CHEBI:15379; formula O2, charge 0; SMILES O=O
Right side:
- a (22S)-22-hydroxy C27-steroid: CHEBI:188920; formula C27H48O, charge 0; SMILES CC(C)CC[C@H](O)C(C)C1CCC2C3CCC4CCCCC4(C)C3CCC21C
- oxidized [NADPH--hemoprotein reductase]: GENERIC:11965; reactive part FMN (CHEBI:58210)
- H2O [water]: CHEBI:15377; formula H2O, charge 0; SMILES O
- H(+) [hydron]: CHEBI:15378; formula H, charge 1; SMILES [H+]
Reaction SMILES (left to right): CC(C)CCCC(C)C1CCC2C3CCC4CCCCC4(C)C3CCC12C.CC1=C(C)C=C2C(=C1)NC1=C(NC(=O)NC1=O)N2C[C@H](O)[C@H](O)[C@H](O)COP(=O)([O-])[O-].O=O>>CC(C)CC[C@H](O)C(C)C1CCC2C3CCC4CCCCC4(C)C3CCC21C.CC1=C(C)C=C2C(=C1)/N=C1/C(=O)[N-]C(=O)N=C1N2C[C@H](O)[C@H](O)[C@H](O)COP(=O)([O-])[O-].[H]O[H].[H+]
Status: approved, chemically balanced.
Gene Ontology function: GO:0160191 steroid 22S-hydroxylase activity
Cross-references: MetaCyc RXN-22826
General form of 2 reaction(s):
- cholesterol + reduced [NADPH--hemoprotein reductase] + O2 = (22S)-22-hydroxycholesterol + oxidized [NADPH--hemoprotein reductase] + H2O + H(+) (RHEA:69839)
- cholestanol + reduced [NADPH--hemoprotein reductase] + O2 = (22S)-22-hydroxycholestanol + oxidized [NADPH--hemoprotein reductase] + H2O + H(+) (RHEA:69871)

Enzymes curated in Swiss-Prot (2 proteins, 2 organisms):
- Arabidopsis thaliana (Mouse-ear cress): CYP90B1, Steroid (22S)-hydroxylase (O64989; physiological direction left-to-right; experimental; PMID:16460510)
- Brachypodium distachyon (Purple false brome) (Trachynia distachya): CYP90B1, Steroid (22S)-hydroxylase (I1H7R8; physiological direction left-to-right; experimental; PMID:32146811)

Literature: PMID:16460510
